Reaction: luteolin + beta-D-glucuronate = luteolin 7-O-beta-D-glucuronide + H2O
Mass and charge balanced.
Compounds:
- luteolin (MNXM1086; chebi:57545), C15H9O6, charge -1, SMILES O=C1C=C(C2=CC(O)=C(O)C=C2)OC2=CC([O-])=CC(O)=C12
- beta-D-glucuronate (MNXM728682; chebi:85313), C6H9O7, charge -1, SMILES O=C([O-])[C@H]1O[C@@H](O)[C@H](O)[C@@H](O)[C@@H]1O
- luteolin 7-O-beta-D-glucuronide (MNXM2393; chebi:77671), C21H16O12, charge -2, SMILES O=C1C=C(C2=CC(O)=C(O)C=C2)OC2=C1C([O-])=CC(O[C@@H]1O[C@H](C(=O)[O-])[C@@H](O)[C@H](O)[C@H]1O)=C2
- H2O (WATER; mnx:WATER), H2O, charge 0, SMILES [H]O[H]

The same reaction in each source database:
- MetaCyc: luteolin 7-O-beta-D-glucuronide + H2O => luteolin + beta-D-glucuronate + H+
- ModelSEED: H2O + Luteolin 7-O-glucuronide = H+ + Luteolin + beta-D-Glucuronic acid

Names: luteolin monoglucuronide beta-glucuronidase; beta-glucuronidase
EC numbers: 3.2.1.31 (beta-glucuronidase)
Source identifiers: MetaCyc RXN-15291, ModelSEED rxn44071
MetaNetX MNXR119265
